CUE4 (SGD:S000004568)
GO-CAM causal activity model. Organism: Saccharomyces cerevisiae S288C.

Annotated activities:
- CUE4 has no recorded biological process [no data found: GO_REF:0000015]
- CUE4 has no recorded molecular function [no data found: GO_REF:0000015]
Other statements:
- CUE4 (located in cytoplasm) [high throughput direct assay: PMID 11914276]
- CUE4 (located in endoplasmic reticulum) [high throughput direct assay: PMID 14562095]